protectin biosynthesis
Source: HumanCyc, through Pathway Commons. Organism: Homo sapiens.
Genes (3): ALOX12, ALOX15, GPX4
Small molecules (5): (4Z,7Z,10S,11E,13Z,15E,17S,19Z)-10,17-dihydroxydocosahexaenoic acid; (4Z,7Z,10Z,13Z,15E,17S,19Z)-17-hydroperoxydocosahexaenoate; (4Z,7Z,10Z,13Z,16Z,19Z)-docosahexaenoate; glutathionate(1-); glutathione disulfide(2-)
Pathway Commons derived these pairs by rule from the database's reactions. Any PMIDs belong to those reactions, and may not test the pair.

Binary relations derived from the pathway's reactions:
- ALOX12 catalyses a step that precedes the step catalysed by ALOX15 [PMID 12590139, 25036362, 32324389, 34029049]; GPX4 [PMID 2217179, 2318885, 2377602, 6816802, 7476373, 8334154 and 6 more].
- ALOX15 catalyses a step that precedes the step catalysed by GPX4 [PMID 1662607, 2147774, 2217179, 2318885, 2377602, 2501828 and 13 more].
- (4Z,7Z,10Z,13Z,15E,17S,19Z)-17-hydroperoxydocosahexaenoate is consumed under control of ALOX15 [PMID 12590139, 34029049].
- glutathionate(1-) is consumed under control of GPX4 [PMID 2501828, 6816802, 7476373, 8428933, 8605014, 10549853 and 9 more].
- (4Z,7Z,10Z,13Z,16Z,19Z)-docosahexaenoate is consumed under control of ALOX12 [PMID 17476353, 19103881, 25036362, 27791009, 32324389, 34029049]; ALOX15 [PMID 2147774, 12590139, 25713027].
- glutathionate(1-) is used to produce (4Z,7Z,10S,11E,13Z,15E,17S,19Z)-10,17-dihydroxydocosahexaenoic acid; glutathione disulfide(2-) [PMID 31912, 237878, 807573, 932033, 1569062, 2501828 and 29 more].
- (4Z,7Z,10Z,13Z,16Z,19Z)-docosahexaenoate is used to produce (4Z,7Z,10Z,13Z,15E,17S,19Z)-17-hydroperoxydocosahexaenoate.
- ALOX12 controls production of (4Z,7Z,10Z,13Z,15E,17S,19Z)-17-hydroperoxydocosahexaenoate [PMID 34029049].
- ALOX15 controls production of (4Z,7Z,10Z,13Z,15E,17S,19Z)-17-hydroperoxydocosahexaenoate [PMID 12590139].
- GPX4 controls production of (4Z,7Z,10S,11E,13Z,15E,17S,19Z)-10,17-dihydroxydocosahexaenoic acid [PMID 34029049]; glutathione disulfide(2-) [PMID 2501828, 6816802, 7476373, 8428933, 8605014, 10549853 and 9 more].